U6 snRNP complex
Organism: Saccharomyces cerevisiae S288C
Source: CYC2008 curated catalogue

Subunits:
1. LSM2
2. LSM3
3. LSM4
4. LSM5
5. LSM6
6. LSM7
7. LSM8
8. PRP24

Method: Affinity Capture-MS
References: PMID 11720284